Compound: Brorphine
KEGG compound C22777
Also called: 1-{1-[1-(4-Bromophenyl)ethyl]piperidin-4-yl}-1,3-dihydro-2H-benzo[d]imidazol-2-one

Properties:
  Formula: C20H22BrN3O
  Exact mass: 399.0946
  Mol weight: 400.31

Classification:
  Narcotics and psychotropics in Japan [br08308.html] > Narcotics by Cabinet Order Article 1 (163 substances)

Cross-references:
  CAS: 2244737-98-0
  PubChem: 497620132
